A KEGG ortholog group

## Functional classification
* KEGG Orthology (KO) > Brite Hierarchies > Protein families: genetic information processing > Transcription factors
* KEGG Orthology (KO) > Brite Hierarchies > Protein families: signaling and cellular processes > Nuclear receptors
* Transcription factors > Eukaryotic type > Zinc finger > Cys4 thyroid hormone receptor-like
* Nuclear receptors > 1. Thyroid hormone like > 1I. Vitamin D3 like receptor

Name of this ortholog: pregnane X receptor
KEGG ortholog K08540
Symbol: NR1I2, PXR

## Genes in model organisms
* Homo sapiens (human): NR1I2
* Mus musculus (house mouse): Nr1i2
* Rattus norvegicus (rat): Nr1i2
* Danio rerio (zebrafish): nr1i2

## References
* Li Y et al. Human CYP3A4 and murine Cyp3A11 are regulated by equol and genistein via the pregnane X receptor in a species-specific manner. J Nutr 139:898-904 (2009) doi:10.3945/jn.108.103572
